Rmdn3 (MGI:MGI:1915059)
Organism: Mus musculus
Type: Gene Ontology causal activity model

Other statements:
- Rmdn3 (located in mitochondrion) [PMID 18614015]